Pathway figure: Interleukin-33/ Suppression of Tumorigenicity 2 in Renal Fibrosis: Emerging Roles in Prognosis and Treatment
Paper: Interleukin-33/ Suppression of Tumorigenicity 2 in Renal Fibrosis: Emerging Roles in Prognosis and Treatment. Xiao-Yang Tan, et al. Front Physiol. 2021;12:792897. PMC8761767, F1
Possible Homo sapiens genes, matched automatically to the figure's text: SIGIRR, CCL2, IL33, MYD88, IRAK4, SMAD3, TRAF6, ACTA2, ATF2

Caption: The interleukin-33 (IL-33)/suppression of tumorigenicity 2 (ST2) pathway. Activation of the IL-33/ST2 pathway: IL-33 binds to a receptor complex composed of ST2L and interleukin 1 receptor accessory protein (IL-1RACP) on the cell membrane. The interaction between the C-terminal domain of this receptor complex promotes the recruitment of myeloid differentiation primary response 88 (MyD88), IL-1 receptor-associated kinase 1 (IRAK1), IRAK4, and tumor necrosis factor receptor (TNFR)-associated factor 6 (TRAF6), thus leading to the activation of nuclear factor kappa light chain enhancer of activated B cells (NF-κB), c-Jun N-terminal kinase (JNK), extracellular signal-regulated kinase (ERK), and P38 pathways. The activation of these pathways facilitates the gene expression of chemokines and growth factors. The inhibition of the IL-33/ST2 pathway: soluble ST2 (sST2) acts as a decoy receptor for IL-33 to block the binding of IL-33 to the receptor. single immunoglobulin IL1-related receptor (SIGIRR) can destroy ST2L/IL1RAcP heterodimers.
